Model for the dual pathways of Alpha-ketoglutarate biosynthesis in B
A mitochondrial-like aconitase in the bacterium Bacteroides fragilis: Implications for the evolution of the mitochondrial Krebs cycle. Anthony D. Baughn, et al. Proc Natl Acad Sci U S A. 2002 Apr 2;99(7):4662-4667. PMC123704, F5

Model for the dual pathways of α-ketoglutarate biosynthesis in B. fragilis. The left pathway is heme-dependent at the reduction of fumarate to succinate. The right pathway is heme-independent and involves a mitochondrion-like aconitase for the conversion of citrate to isocitrate. Pathways are based on results of this study and on refs. and . The enzymes that catalyze these pathways are underlined.
